ModelSEED model template for human. Each reaction is followed by the functional roles that bring it into a model.

NADH + O2 + H+ + Tyramine <=> H2O + NAD + Dopamine (rxn01716; conditional)
  requires: monophenol monooxygenase (EC 1.14.18.1)
2 O2 + H+ + Isocorypalmine <=> 2 H2O2 + Columbamine (rxn02642; conditional)
O2 + 2 Columbamine <=> 2 H2O + 2 Berberine (rxn00035; conditional)
S-Adenosyl-L-methionine + Isocorypalmine <=> S-Adenosyl-homocysteine + H+ + Tetrahydropalmatine (rxn02857; conditional)
  requires: tetrahydrocolumbamine 2-O-methyltransferase (EC 2.1.1.89)
2 O2 + H+ + Tetrahydropalmatine <=> 2 H2O2 + Palmatine (rxn13952; conditional)
2 NADPH + S-Adenosyl-L-methionine + Palmatine <=> 2 NADP + S-Adenosyl-homocysteine + Corydaline (rxn05008; conditional)
2 H2O + NADP + Stylopine <=> NADPH + O2 + H+ + (S)-Cheilanthifoline (rxn03206; conditional)
S-Adenosyl-L-methionine + Stylopine <=> S-Adenosyl-homocysteine + (S)-cis-N-methylstylopine (rxn03207; conditional)
NADPH + O2 + (S)-cis-N-methylstylopine <=> H2O + NADP + Protopine (rxn03215; conditional)
NADPH + O2 + H+ + Protopine <=> H2O + NADP + 6-Hydroxyprotopine (rxn03214; conditional)
O2 + H+ + Dihydrochelirubine <=> H2O2 + Chelirubine (rxn03220; conditional)
NADPH + O2 + H+ + Dihydrochelirubine <=> H2O + NADP + 12-Hydroxychelirubine (rxn03222; conditional)
S-Adenosyl-L-methionine + 12-Hydroxychelirubine <=> S-Adenosyl-homocysteine + H+ + Dihydromacarpine (rxn03219; conditional)
O2 + H+ + Dihydromacarpine <=> H2O2 + Macarpine (rxn03261; conditional)
NADP + Codeine <=> NADPH + H+ + Codeinone (rxn03473; conditional)
  requires: codeinone reductase (NADPH) (EC 1.1.1.247)
Codeinone <=> Neopinone (rxn03474; gapfilling)
S-Adenosyl-L-methionine + (S)-Norlaudanosoline <=> S-Adenosyl-homocysteine + H+ + (S)-6-O-Methylnorlaudanosoline (rxn03529; conditional)
S-Adenosyl-L-methionine + (S)-6-O-Methylnorlaudanosoline <=> S-Adenosyl-homocysteine + H+ + (S)-Nororientaline (rxn03528; conditional)
O2 + L-Tyrosine + Tetrahydrobiopterin <=> L-Dopa + 4a-Hydroxytetrahydrobiopterin (rxn04990; conditional)
NADPH + H+ + N-Demethylnarwedine <=> NADP + Norgalanthamine (rxn12088; gapfilling)
S-Adenosyl-L-methionine + Norgalanthamine <=> S-Adenosyl-homocysteine + H+ + Galantamine (rxn12087; conditional)
S-Adenosyl-L-methionine + Isoandrocymbine <=> S-Adenosyl-homocysteine + H+ + O-Methylandrocymbine (rxn12095; conditional)
S-Adenosyl-L-methionine + Floramultine <=> S-Adenosyl-homocysteine + H+ + Kreysigine (rxn12101; conditional)
S-Adenosyl-L-methionine + (S)-Corytuberine <=> S-Adenosyl-homocysteine + Magnoflorine (rxn14200; conditional)
H2O + N-Formyldemecolcine <=> Formate + Colcemid (rxn15738; gapfilling)
O2 + 2-Oxoglutarate + Codeine => CO2 + Succinate + Formaldehyde + Morphine (rxn16239; gapfilling)
NAD + Morphine <=> NADH + H+ + Morphinone (rxn02565; conditional)
  requires: morphine 6-dehydrogenase (EC 1.1.1.218)
NADP + Morphine <=> NADPH + H+ + Morphinone (rxn02566; conditional)
  requires: morphine 6-dehydrogenase (EC 1.1.1.218)
S-Adenosyl-L-methionine + Columbamine <=> S-Adenosyl-homocysteine + H+ + Palmatine (rxn02641; conditional)

The pathway above is Isoquinoline alkaloid biosynthesis.